2-isopropylphenol
Homo sapiens, Comparative Toxicogenomics Database, MeSH C091238

2-isopropylphenol results in increased activity of protein:
- RXRB (PMID 18207673)
